Arnottin II
KEGG compound C12258

## Properties
Formula: C20H14O7
Exact mass: 366.074
Mol weight: 366.321

## Cross-references
PubChem: 14403
ChEBI: 31238
NIKKAJI: J2.420.109K
